SynGO synapse annotation of Nedd4l
GO-CAM causal activity model. Organism: Mus musculus.
Rationale: Figure 5: Nedd4-2 (NEDDL) is a ubiquitin E3 ligase that ubiquitinates GluA1 (GRIA1) at lysine-868 and mediate its surface expression in cortical neuron cultures. Figure 6, 7, 8: three epilepsy-associated missense mutations of Nedd4-2 (S233L, E271A, and H515P) exhibited reduced ability to ubiquitinate GluA1 in vitro. This also affected GluA1 surface expression.. Experimental description: M&M: "Primary cortical neuron cultures were made from p0-p1 mice as described previously"

Annotated activities:
1. activity of Nedd4l [PMID 28212375]
   part of: regulation protein catabolic process at postsynapse (occurs in glutamatergic synapse (part of cerebral cortex)) [PMID 28212375]

Gene products: Nedd4l